Drug: Polidronium chloride (JAN/INN)
KEGG drug D01912

## Properties
Formula: C16H36N2O6. (C6H12N. Cl)n. 2Cl

## Efficacy
Disinfectant (ophthalmic)

## Cross-references
CAS: 75345-27-6
PubChem: 7848974
LigandBox: D01912
